Reaction: XMP:pyrophosphate phosphoribosyltransferase
KEGG reaction R02142

Equation:
Xanthosine 5'-phosphate + Diphosphate <=> Xanthine + 5-Phospho-alpha-D-ribose 1-diphosphate

Compounds:
- Diphosphate (C00013, H4P2O7)
- 5-Phospho-alpha-D-ribose 1-diphosphate (C00119, C5H13O14P3)
- Xanthine (C00385, C5H4N4O2)
- Xanthosine 5'-phosphate (C00655, C10H13N4O9P)

Substrate-product pairs:
- Xanthine / Xanthosine 5'-phosphate (RC00122)

Pathways:
- Purine metabolism (map00230)
- Metabolic pathways (map01100)
- Biosynthesis of secondary metabolites (map01110)
- Nucleotide metabolism (map01232)

Enzymes:
- xanthine phosphoribosyltransferase (EC 2.4.2.22)
- hypoxanthine phosphoribosyltransferase (EC 2.4.2.8)

Orthologs:
- hypoxanthine phosphoribosyltransferase (hprT, hpt, K00760): human HPRT1; Arabidopsis HGPT; E. coli hpt
- xanthine phosphoribosyltransferase (gpt, K00769): E. coli gpt
- xanthine phosphoribosyltransferase (xpt, K03816)
- bifunctional protein TilS/HprT (tilS-hprT, K15780)
- hypoxanthine phosphoribosyltransferase (HPT1, K19836): budding yeast HPT1

Cross-references:
- RHEA: 10803
